Rho guanine nucleotide exchange factor 9
KEGG ortholog K20686
Symbol: ARHGEF9

Diseases
Early infantile epileptic encephalopathy (H00606)
Hyperekplexia and epilepsy (H02353)

Functional classification
KEGG Orthology (KO) > Brite Hierarchies > Protein families: genetic information processing > Membrane trafficking
Membrane trafficking > Others > Rho GTPase associated proteins > Rho guanine nucleotide exchange factors (GEFs)

Genes in model organisms
Homo sapiens (human): ARHGEF9
Mus musculus (house mouse): Arhgef9
Rattus norvegicus (rat): Arhgef9
Danio rerio (zebrafish): arhgef9a, arhgef9b

Cross-references
GO: 0005085

References
Reid T et al. Identification and characterization of hPEM-2, a guanine nucleotide exchange factor specific for Cdc42. J Biol Chem 274:33587-93 (1999) doi:10.1074/jbc.274.47.33587
